Reaction: NADH + 2'-deoxymugineate = 3''-deamino-3''-oxonicotianamine + NAD(+)
Not balanced or not checked.

The same reaction in each source database:
- ModelSEED: NAD + 3 H+ + 3''-Deamino-3''-oxonicotianamine = NADH + 2'-Deoxymugineic acid

Names: 3''-deamino-3''-oxonicotianamine reductase; 1.1.1.285-RXN.c.brachyexp.NAD_NADH
EC numbers: 1.1.1.285 (3''-deamino-3''-oxonicotianamine reductase)
Source identifiers: ModelSEED rxn38999
MetaNetX MNXR182675
